Data on one enzyme class from the literature (BRENDA) (part 26 of 26)
Reaction: an acylcholine + H2O = choline + a carboxylate

Organism:
- no activity in Lepomis gibbosus [Rodrigues 2011]

Enzyme: EC 3.1.1.8: cholinesterase.
Names used:
- butyrylcholinesterase; further papers [Korabecny 2010, Huang 2010, Chen 2011, Yang 2010, Moralev 2010, Kovarik 2010, Wong 2010, Valbonesi 2011, Wolkmer 2010, Fernandez-Gomez 2010, Xue 2011, Dingova 2014, Perez 2013, Nachon 2013, Masson 2012, Yoon 2013, Trovaslet 2013, Stojan 2013, Correa-Basurto 2014, Wamser 2013, Vinsova 2014, Torres 2012, Saxena 2018, Bhakta 2016, Ali 2018]
- butyrylcholinesterase; further papers [Alkanaimsh 2019, Pope 2015, Fogle 2016, Sultana 2017, Wieckowska 2015, Liu 2017, Mohammed 2017, Nakayama 2017, Corbin 2018, Rodriguez-Fuentes 2016, Dafferner 2017, Kim 2018, Yang 2017, Begum 2018, Altaf 2018, Larik 2018, Macdonald 2017, Lockridge 2018, Lee 2018, Ferre 2018, Terali 2018, Rozengart 2017, Zorbaz 2018, Kosak 2018, Xiao 2017]
- butyrylcholinesterase; further papers [Ali 2017, Elsebai 2018]
- butyrylcholinesterase K; Homo sapiens [Tasker 2008]
- calcium-activated butyrylcholinesterase; Homo sapiens [Schallreuter 2007]
- ChE; Vigna radiata var. radiata, Trichinella spiralis, Ovis aries, Homo sapiens, Potamopyrgus antipodarum, Valvata piscinalis, Lumbricus terrestris, Lumbricus castaneus, Aporrectodea nocturna, Aporrectodea caliginosa, Aporrectodea rosea, Eisenia andrei, Channa striata, Equus caballus, Berryteuthis magister, Mus musculus, Pecten jacobaeus, Biomphalaria glabrata, Lumbriculus variegatus, Palaemon serratus, Anguilla anguilla, Todarodes pacificus, Chironomus riparius [Riov 1973, DeVos 1992, Cokugras 1993, Darvesh 2006, Gagnaire 2008, Rault 2007, Caselli 2006a, Caselli 2006b, Van Cong 2006, Rozengart 2007, Ko 2007, Stefano 2008, Kristoff 2006, Kristoff 2010, Frasco 2008, Chuiko 2011, Frasco 2010, Valbonesi 2011, Rozengart 2010, Basova 2010, Perez 2013, Masson 2012, Rozengart 2017]
- ChE-II; Homo sapiens [Giacobini 2003]
- CholE; Rattus norvegicus [Vigny 1978]
- choline esterase; Homo sapiens [Graham 1995]
- cholinesterase; Homo sapiens, Potamopyrgus antipodarum, Valvata piscinalis, Eisenia andrei, Equus caballus, Berryteuthis magister, Pecten jacobaeus, Biomphalaria glabrata, Lumbriculus variegatus, Palaemon serratus, Dugesia japonica [Darvesh 2006, Gagnaire 2008, Caselli 2006b, Rozengart 2007, Stefano 2008, Zdrazilova 2006, Kristoff 2010, Frasco 2008, Hagstrom 2017]
- dBChE; Canis lupus familiaris [Xiao 2017]
- DjChE; Dugesia japonica [Hagstrom 2017]
- Djche1; Dugesia japonica [Hagstrom 2017]
- Djche2; Dugesia japonica [Hagstrom 2017]
- eqBChE; Equus caballus [Mohammed 2017]
- EqBuChE; Equus caballus [Bajgar 2007]
- hBChE; Homo sapiens [Elsinghorst 2009, Meirer 2016, Pope 2015, Xiao 2017]
- HuBChE; Homo sapiens [Saxena 2018, Lockridge 2018, Kosak 2018]
- mBuChE I; Oryctolagus cuniculus [Rush 1980]
- mBuChE II; Oryctolagus cuniculus [Rush 1980]
- monomeric butyrylcholinesterase I; Oryctolagus cuniculus [Rush 1980]
- monomeric butyrylcholinesterase II; Oryctolagus cuniculus [Rush 1980]
- non specific cholinesterase; Homo sapiens [Ahmed 2008]
- non-specific cholinesterase; Homo sapiens [Boopathy 2007]
- PChE; Anguilla anguilla [Valbonesi 2011]
- planarian cholinesterase; Dugesia japonica [Hagstrom 2018]
- plasma cholinesterase; Equus caballus [Terali 2018]
- plasma esterase; Bos taurus [Dafferner 2017]
- plasmatic cholinesterase; Rattus norvegicus [Wamser 2013]
- PoBChE; Sus scrofa [Saxena 2018]
- propionylcholinesterase; Anguilla anguilla [Valbonesi 2011]
- pseudo choline esterase; Homo sapiens [Boopathy 2007]
- pseudo cholinesterase; Homo sapiens [Ahmed 2008]
- pseudocholinesterase; Helix pomatia, Rattus norvegicus, Gallus gallus, Ovis aries, Homo sapiens, Pseudopleuronectes yokohamae, Chironomus riparius, Equus caballus [Voigtmann 1971, Wheeler 1972, Treskatis 1992, Cokugras 1993, Cengiz 2002, Jung 2007, Perez 2013, Stojan 2013, Wamser 2013, Terali 2018]
- PTChI-ChE; Diopatra neapolitana [Mennillo 2017]
- rBChE; Oryza sativa [Corbin 2018]
- serum cholinesterase; Gallus gallus, Homo sapiens [Treskatis 1992, Giacobini 2003, Boopathy 2007]

References:
[Voigtmann 1971] Voigtmann, R.; Uhlenbruck, G. Reinigung einer "Pseudo"-Cholinesterase aus der Hämolymphe von Helix pomatia (1971), Z. Naturforsch. B, 26, 1374-1375.
[Wheeler 1972] Wheeler, G.E.; Coleman, R.; Finean, J.B. Cholinesterase activities in subcellular fractions of rat liver. Association of acetylcholinesterase with the surface membrane and other properties of the enzyme (1972), Biochim. Biophys. Acta, 255, 917-930.
[Riov 1973] Riov, J.; Jaffe, M.J. Cholinesterases from plant tissues (1973), Plant Physiol., 51, 520-528.
[Vigny 1978] Vigny, M.; Gisiger, V.; Massoulie, J. Nonspecific cholinesterase and acetylcholinesterase in rat tissues: molecular forms, structural and catalytic properties, and significance of the two enzymes (1978), Proc. Natl. Acad. Sci. USA, 75, 2588-2592.
[Rush 1980] Rush, R.S.; Main, A.R.; Miller, S.K.; Kilpatrick, B.F. Resolution and purification of two monomeric butyrylcholinesterases from rabbit liver (1980), J. Biol. Chem., 255, 7155-7160.
[DeVos 1992] DeVos, T.; Dick, T.A. Characterization of cholinesterases from the parasitic nematode Trichinella spiralis (1992), Comp. Biochem. Physiol. C, 103, 129-134.
[Treskatis 1992] Treskatis, S.; Ebert, C.; Layer, P.G. Butyrylcholinesterase from chicken brain is smaller than that from serum: its purification, glycosylation, and membrane association (1992), J. Neurochem., 58, 2236-2247.
[Cokugras 1993] Cokugras, A.N.; Tezcan, F. Sheep brain pseudocholinesterase: inhibition kinetics of the partially purified enzyme by some substrate analogues (1993), Chem. Biol. Interact., 87, 259-264.
[Graham 1995] Graham, S.G.; Crossley, A.W.A. The characteristics of the inhibition of serum cholinesterase by metoclopramide (1995), Eur. J. Clin. Pharmacol., 48, 225-228.
[Cengiz 2002] Cengiz, D.; Cokugras, A.N.; Tezcan, E.F. A new perspective on thermal inactivation kinetics of human serum butyrylcholinesterase (2002), J. Protein Chem., 21, 145-149.
[Giacobini 2003] Giacobini, E. Cholinesterases: New roles in brain function and in Alzheimer's disease (2003), Neurochem. Res., 28, 515-522.
[Darvesh 2006] Darvesh, S.; McDonald, R.S.; Darvesh, K.V.; Mataija, D.; Mothana, S.; Cook, H.; Carneiro, K.M.; Richard, N.; Walsh, R.; Martin, E. On the active site for hydrolysis of aryl amides and choline esters by human cholinesterases (2006), Bioorg. Med. Chem., 14, 4586-4599.
[Schallreuter 2007] Schallreuter, K.U.; Gibbons, N.C.; Elwary, S.M.; Parkin, S.M.; Wood, J.M. Calcium-activated butyrylcholinesterase in human skin protects acetylcholinesterase against suicide inhibition by neurotoxic organophosphates (2007), Biochem. Biophys. Res. Commun., 355, 1069-1074.
[Gagnaire 2008] Gagnaire, B.; Geffard, O.; Xuereb, B.; Margoum, C.; Garric, J. Cholinesterase activities as potential biomarkers: Characterization in two freshwater snails, Potamopyrgus antipodarum (Mollusca, Hydrobiidae, Smith 1889) and Valvata piscinalis (Mollusca, Valvatidae, Mueller 1774) (2008), Chemosphere, 71, 553-560.
[Boopathy 2007] Boopathy, R.; Rajesh, R.V.; Darvesh, S.; Layer, P.G. Human serum cholinesterase from liver pathological samples exhibit highly elevated aryl acylamidase activity (2007), Clin. Chim. Acta, 380, 151-156.
[Rault 2007] Rault, M.; Mazzia, C.; Capowiez, Y. Tissue distribution and characterization of cholinesterase activity in six earthworm species (2007), Comp. Biochem. Physiol. B, 147B, 340-346.
[Caselli 2006a] Caselli, F.; Gastaldi, L.; Gambi, N.; Fabbri, E. In vitro characterization of cholinesterases in the earthworm Eisenia andrei (2006), Comp. Biochem. Physiol. C, 143, 416-421.
[Caselli 2006b] Caselli, F.; Gastaldi, L.; Gambi, N.; Fabbri, E. In vitro characterization of cholinesterases in the earthworm Eisenia andrei (2006), Comp. Biochem. Physiol. C, 143C, 416-421.
[Bajgar 2007] Bajgar, J.; Bartosova, L.; Kuca, K.; Jun, D.; Fusek, J. Changes of cholinesterase activities in the rat blood and brain after sarin intoxication pretreated with butyrylcholinesterase (2007), Drug Chem. Toxicol., 30, 351-359.
[Van Cong 2006] Van Cong, N.; Phuong, N.T.; Bayley, M. Sensitivity of brain cholinesterase activity to diazinon (BASUDIN 50EC) and fenobucarb (BASSA 50EC) insecticides in the air-breathing fish Channa striata (Bloch, 1793) (2006), Environ. Toxicol. Chem., 25, 1418-1425.
[Rozengart 2007] Rozengart, E.V.; Basova, N.E.; Suvorov, A.A. How thionphosphonates inhibit activity of different cholinesterases (2007), J. Evol. Biochem. Physiol., 43, 164-173.
[Ko 2007] Ko, S.O.; Kim, T.H.; Lee, H.K.; Lee, J.C.; Cho, E.S. Temporospatial localization of acetylcholinesterase activity in the dental epithelium during mouse tooth development (2007), Life Sci., 81, 1235-1240.
[Jung 2007] Jung, J.H.; Addison, R.F.; Shim, W.J. Characterization of cholinesterases in marbled sole, Limanda yokohamae, and their inhibition in vitro by the fungicide iprobenfos (2007), Mar. Environ. Res., 63, 471-478.
[Stefano 2008] Stefano, B.; Ilaria, C.; Silvano, F. Cholinesterase activities in the scallop Pecten jacobaeus: characterization and effects of exposure to aquatic contaminants (2008), Sci. Total Environ., 392, 99-109.
[Kristoff 2006] Kristoff, G.; Guerrero, N.V.; de DAngelo, A.M.; Cochon, A.C. Inhibition of cholinesterase activity by azinphos-methyl in two freshwater invertebrates: Biomphalaria glabrata and Lumbriculus variegatus (2006), Toxicology, 222, 185-194.
[Zdrazilova 2006] Zdrazilova, P.; Stepankova, S.; Komersova, A.; Vranova, M.; Komers, K.; Cegan, A. Kinetics of 13 new cholinesterase inhibitors (2006), Z. Naturforsch. C, 61, 611-617.
[Ahmed 2008] Ahmed, M.; Batista, J.; Rocha, T.; Mazzanti, C.M.; Hassan, W.; Morsch, V.M.; Loro, V.L.; Thome, G.; Schetinger, M.R. Comparative study of the inhibitory effect of antidepressants on cholinesterase activity in Bungarus sindanus (krait) venom, human serum and rat striatum (2008), J. Enzyme Inhib. Med. Chem., 23, 912-917.
[Tasker 2008] Tasker, A.; Ballard, C.G.; Joachim, C.; Warden, D.R.; Okello, E.J.; Perry, R.H.; Khan, N.; Smith, A.D.; Lehmann, D.J.; Perry, E.K. Butyrylcholinesterase K variant associated with higher enzyme activity in the temporal cortex of elderly patients (2008), Neurosci. Lett., 442, 297-299.
[Kristoff 2010] Kristoff, G.; Guerrero, N.; Cochon, A. Inhibition of cholinesterases and carboxylesterases of two invertebrate species, Biomphalaria glabrata and Lumbriculus variegatus, by the carbamate pesticide carbaryl (2010), Aquat. Toxicol., 96, 115-123.
[Elsinghorst 2009] Elsinghorst, P.W.; Haertig, W.; Goldhammer, S.; Grosche, J.; Guetschow, M. A gorge-spanning, high-affinity cholinesterase inhibitor to explore beta-amyloid plaques (2009), Org. Biomol. Chem., 7, 3940-3946.
[Frasco 2008] Frasco, M.; Fournier, D.; Carvalho, F.; Guilhermino, L. Does mercury interact with the inhibitory effect of dichlorvos on Palaemon serratus (Crustacea: Decapoda) cholinesterase? (2008), Sci. Total Environ., 404, 88-93.
[Chuiko 2011] Chuiko, G.; Lapkina, L.; Podgornaya, V. Substrate-inhibitory analysis of the cholinesterase in the freshwater oligochaete Lumbriculus variegatus (O.F. Mueller, 1773; Lumbriculidae, Oligochaeta) (2011), Biochem. Syst. Ecol., 39, 169-174.
[Frasco 2010] Frasco, M.F.; Erzen, I.; Stojan, J.; Guilhermino, L. Localization and properties of cholinesterases in the common prawn (Palaemon serratus): A kinetic-histochemical study (2010), Biol. Bull., 218, 1-5.
[Korabecny 2010] Korabecny, J.; Musilek, K.; Holas, O.; Binder, J.; Zemek, F.; Marek, J.; Pohanka, M.; Opletalova, V.; Dohnal, V.; Kuca, K. Synthesis and in vitro evaluation of N-alkyl-7-methoxytacrine hydrochlorides as potential cholinesterase inhibitors in Alzheimer disease (2010), Bioorg. Med. Chem. Lett., 20, 6093-6095.
[Huang 2010] Huang, L.; Luo, Z.; He, F.; Lu, J.; Li, X. Synthesis and biological evaluation of a new series of berberine derivatives as dual inhibitors of acetylcholinesterase and butyrylcholinesterase (2010), Bioorg. Med. Chem., 18, 4475-4484.
[Chen 2011] Chen, X.; Tikhonova, I.G.; Decker, M. Probing the mid-gorge of cholinesterases with spacer-modified bivalent quinazolinimines leads to highly potent and selective butyrylcholinesterase inhibitors (2011), Bioorg. Med. Chem., 19, 1222-1235.
[Yang 2010] Yang, W.; Xue, L.; Fang, L.; Chen, X.; Zhan, C. Characterization of a high-activity mutant of human butyrylcholinesterase against (-)-cocaine (2010), Chem. Biol. Interact., 187, 148-152.
[Moralev 2010] Moralev, S.N.; Tikhonov, D.B. Investigation of structure-activity relationships in organophosphates-cholinesterase interaction using docking analysis (2010), Chem. Biol. Interact., 187, 153-156.
[Kovarik 2010] Kovarik, Z.; Katalinic, M.; Sinko, G.; Binder, J.; Holas, O.; Jung, Y.; Musilova, L.; Jun, D.; Kuca, K. Pseudo-catalytic scavenging: Searching for a suitable reactivator of phosphorylated butyrylcholinesterase (2010), Chem. Biol. Interact., 187, 167-171.
[Wong 2010] Wong, K.K.; Ngo, J.C.; Liu, S.; Lin, H.Q.; Hu, C.; Shaw, P.C.; Wan, D.C. Interaction study of two diterpenes, cryptotanshinone and dihydrotanshinone, to human acetylcholinesterase and butyrylcholinesterase by molecular docking and kinetic analysis (2010), Chem. Biol. Interact., 187, 335-339.
[Valbonesi 2011] Valbonesi, P.; Brunelli, F.; Mattioli, M.; Rossi, T.; Fabbri, E. Cholinesterase activities and sensitivity to pesticides in different tissues of silver European eel, Anguilla anguilla (2011), Comp. Biochem. Physiol. C, 154, 353-359.
[Rozengart 2010] Rozengart, E.; Basova, N. Activatory effect of substrates on the cholinesterase catalysis (2010), Dokl. Biochem. Biophys., 430, 7-10.
[Wolkmer 2010] Wolkmer, P.; Lopes, S.T.; Franciscato, C.; da Silva, A.S.; Traesel, C.K.; Siqueira, L.C.; Pereira, M.E.; Monteiro, S.G.; Mazzanti, C.M. Trypanosoma evansi: cholinesterase activity in acutely infected Wistar rats (2010), Exp. Parasitol., 125, 251-255.
[Basova 2010] Basova, N.; Rozengart, E. How various substrates activate the process of enzymatic hydrolysis by different cholinesterases (2010), J. Evol. Biochem. Physiol., 46, 580-584.
[Fernandez-Gomez 2010] Fernandez-Gomez, F.; Munoz-Delgado, E.; Montenegro, M.; Campoy, F.; Vidal, C.; Jordan, J. Cholinesterase activity in brain of senescence-accelerated-resistant mouse SAMR1 and its variation in brain of senescence-accelerated-prone mouse SAMP8 (2010), J. Neurosci. Res., 88, 155-166.
[Xue 2011] Xue, L.; Ko, M.; Tong, M.; Yang, W.; Hou, S.; Fang, L.; Liu, J.; Zheng, F.; Woods, J.; Tai, H.; Zhan, C. Design, preparation, and characterization of high-activity mutants of human butyrylcholinesterase specific for detoxification of cocaine (2011), Mol. Pharmacol., 79, 290-297.
[Rodrigues 2011] Rodrigues, S.; Caldeira, C.; Castro, B.; Goncalves, F.; Nunes, B.; Antunes, S. Cholinesterase (ChE) inhibition in pumpkinseed (Lepomis gibbosus) as environmental biomarker: ChE characterization and potential neurotoxic effects of xenobiotics (2011), Pestic. Biochem. Physiol., 99, 181-188.
[Dingova 2014] Dingova, D.; Leroy, J.; Check, A.; Garaj, V.; Krejci, E.; Hrabovska, A. Optimal detection of cholinesterase activity in biological samples: Modifications to the standard Ellmans assay (2014), Anal. Biochem., 462, 67-75.
[Perez 2013] Perez, J.; Monteiro, M.S.; Quintaneiro, C.; Soares, A.M.; Loureiro, S. Characterization of cholinesterases in Chironomus riparius and the effects of three herbicides on chlorpyrifos toxicity (2013), Aquat. Toxicol., 144-145, 296-302.
[Nachon 2013] Nachon, F.; Carletti, E.; Ronco, C.; Trovaslet, M.; Nicolet, Y.; Jean, L.; Renard, P.Y. Crystal structures of human cholinesterases in complex with huprine W and tacrine: elements of specificity for anti-Alzheimers drugs targeting acetyl- and butyryl-cholinesterase (2013), Biochem. J., 453, 393-399.
[Masson 2012] Masson, P. Time-dependent kinetic complexities in cholinesterase-catalyzed reactions (2012), Biochemistry, 77, 1147-1161.
[Yoon 2013] Yoon, Y.K.; Ali, M.A.; Wei, A.C.; Choon, T.S.; Khaw, K.Y.; Murugaiyah, V.; Osman, H.; Masand, V.H. Synthesis, characterization, and molecular docking analysis of novel benzimidazole derivatives as cholinesterase inhibitors (2013), Bioorg. Chem., 49, 33-39.
[Trovaslet 2013] Trovaslet, M.; Trapp, M.; Weik, M.; Nachon, F.; Masson, P.; Tehei, M.; Peters, J. Relation between dynamics, activity and thermal stability within the cholinesterase family (2013), Chem. Biol. Interact., 203, 14-18.
[Stojan 2013] Stojan, J. The significance of low substrate concentration measurements for mechanistic interpretation in cholinesterases (2013), Chem. Biol. Interact., 203, 44-50.
[Correa-Basurto 2014] Correa-Basurto, J.; Bello, M.; Rosales-Hernandez, M.C.; Hernandez-Rodriguez, M.; Nicolas-Vazquez, I.; Rojo-Dominguez, A.; Trujillo-Ferrara, J.G.; Miranda, R.; Flores-Sandoval, C.A. QSAR, docking, dynamic simulation and quantum mechanics studies to explore the recognition properties of cholinesterase binding sites (2014), Chem. Biol. Interact., 209, 1-13.
[Wamser 2013] Wamser, M.N.; Leite, E.F.; Ferreira, V.V.; Delwing-de Lima, D.; da Cruz, J.G.; Wyse, A.T.; Delwing-Dal Magro, D. Effect of hypoxanthine, antioxidants and allopurinol on cholinesterase activities in rats (2013), J. Neural Transm., 120, 1359-1367.
[Vinsova 2014] Vinsova, J.; Kratky, M.; Komloova, M.; Dadapeer, E.; Stepankova, S.; Vorcakova, K.; Stolarikova, J. Diethyl 2-(phenylcarbamoyl)phenyl phosphorothioates: synthesis, antimycobacterial activity and cholinesterase inhibition (2014), Molecules, 19, 7152-7168.
[Torres 2012] Torres, J.M.; Lira, A.F.; Silva, D.R.; Guzzo, L.M.; SantAnna, C.M.; Kuemmerle, A.E.; Rumjanek, V.M. Structural insights into cholinesterases inhibition by harmane beta-carbolinium derivatives: A kinetics-molecular modeling approach (2012), Phytochemistry, 81, 24-30.
[Meirer 2016] Meirer, K.; Glatzel, D.; Kretschmer, S.; Wittmann, S.K.; Hartmann, M.; Bloecher, R.; Angioni, C.; Geisslinger, G.; Steinhilber, D.; Hofmann, B.; Fuerst, R.; Proschak, E. Design, synthesis and cellular characterization of a dual inhibitor of 5-lipoxygenase and soluble epoxide hydrolase (2016), Molecules, 22, 45.
[Saxena 2018] Saxena, A.; Belinskaya, T.; Schopfer, L.M.; Lockridge, O. Characterization of butyrylcholinesterase from porcine milk (2018), Arch. Biochem. Biophys., 652, 38-49 .
[Bhakta 2016] Bhakta, H.K.; Park, C.H.; Yokozawa, T.; Min, B.S.; Jung, H.A.; Choi, J.S. Kinetics and molecular docking studies of loganin, morroniside and 7-O-galloyl-D-sedoheptulose derived from Corni fructus as cholinesterase and beta-secretase 1 inhibitors (2016), Arch. Pharm. Res., 39, 794-805 .
[Ali 2018] Ali, M.Y.; Seong, S.H.; Jung, H.A.; Jannat, S.; Choi, J.S. Kinetics and molecular docking of dihydroxanthyletin-type coumarins from Angelica decursiva that inhibit cholinesterase and BACE1 (2018), Arch. Pharm. Res., 41, 753-764 .
[Hagstrom 2017] Hagstrom, D.; Hirokawa, H.; Zhang, L.; Radic, Z.; Taylor, P.; Collins, E.S. Planarian cholinesterase in vitro characterization of an evolutionarily ancient enzyme to study organophosphorus pesticide toxicity and reactivation (2017), Arch. Toxicol., 91, 2837-2847 .
[Hagstrom 2018] Hagstrom, D.; Zhang, S.; Ho, A.; Tsai, E.S.; Radic, Z.; Jahromi, A.; Kaj, K.J.; He, Y.; Taylor, P.; Collins, E.S. Planarian cholinesterase molecular and functional characterization of an evolutionarily ancient enzyme to study organophosphorus pesticide toxicity (2018), Arch. Toxicol., 92, 1161-1176 .
[Alkanaimsh 2019] Alkanaimsh, S.; Corbin, J.; Kailemia, M.; Karuppanan, K.; Rodriguez, R.; Lebrilla, C.; McDonald, K.; Nandi, S. Purification and site-specific N-glycosylation analysis of human recombinant butyrylcholinesterase from Nicotiana benthamiana (2019), Biochem. Eng. J., 142, 58-67 .
[Pope 2015] Pope, C.; Uchea, C.; Flynn, N.; Poindexter, K.; Geng, L.; Brimijoin, W.S.; Hartson, S.; Ranjan, A.; Ramsey, J.D.; Liu, J. In vitro characterization of cationic copolymer-complexed recombinant human butyrylcholinesterase (2015), Biochem. Pharmacol., 98, 531-539 .
[Fogle 2016] Fogle, E.J.; Marlier, J.F.; Stillman, A.; Gao, X.; Rao, Y.; Robins, L.I. An investigation into the butyrylcholinesterase-catalyzed hydrolysis of formylthiocholine using heavy atom kinetic isotope effects (2016), Bioorg. Chem., 65, 57-60 .
[Sultana 2017] Sultana, N.; Sarfraz, M.; Tanoli, S.T.; Akram, M.S.; Sadiq, A.; Rashid, U.; Tariq, M.I. Synthesis, crystal structure determination, biological screening and docking studies of N1-substituted derivatives of 2,3-dihydroquinazolin-4(1H)-one as inhibitors of cholinesterases (2017), Bioorg. Chem., 72, 256-267 .
[Wieckowska 2015] Wieckowska, A.; Wieckowski, K.; Bajda, M.; Brus, B.; Salat, K.; Czerwinska, P.; Gobec, S.; Filipek, B.; Malawska, B. Synthesis of new N-benzylpiperidine derivatives as cholinesterase inhibitors with beta-amyloid anti-aggregation properties and beneficial effects on memory in vivo (2015), Bioorg. Med. Chem., 23, 2445-2457 .
[Liu 2017] Liu, Z.; Fang, L.; Zhang, H.; Gou, S.; Chen, L. Design, synthesis and biological evaluation of multifunctional tacrine-curcumin hybrids as new cholinesterase inhibitors with metal ions-chelating and neuroprotective property (2017), Bioorg. Med. Chem., 25, 2387-2398 .
[Mohammed 2017] Mohammed, A.; Sneathen, J.; Frojen, S.G.; Kuo, L.; Dupureur, C.M. Stereospecific cholinesterase inhibition by O,S-diethylphenylphosphonothioate (2017), Bioorg. Med. Chem., 25, 3053-3058 .
[Nakayama 2017] Nakayama, K.; Schwans, J.P.; Sorin, E.J.; Tran, T.; Gonzalez, J.; Arteaga, E.; McCoy, S.; Alvarado, W. Synthesis, biochemical evaluation, and molecular modeling studies of aryl and arylalkyl di-n-butyl phosphates, effective butyrylcholinesterase inhibitors (2017), Bioorg. Med. Chem., 25, 3171-3181 .
[Corbin 2018] Corbin, J.M.; Kailemia, M.J.; Cadieux, C.L.; Alkanaimsh, S.; Karuppanan, K.; Rodriguez, R.L.; Lebrilla, C.B.; Cerasoli, D.M.; McDonald, K.A.; Nandi, S. Purification, characterization, and N-glycosylation of recombinant butyrylcholinesterase from transgenic rice cell suspension cultures (2018), Biotechnol. Bioeng., 115, 1301-1310 .
[Rodriguez-Fuentes 2016] Rodriguez-Fuentes, G.; Marin-Lopez, V.; Hernandez-Marquez, E. Cholinesterases in Gambusia yucatana biochemical characterization and its relationship with sex and total length (2016), Bull. Environ. Contam. Toxicol., 97, 776-780 .
[Dafferner 2017] Dafferner, A.J.; Lushchekina, S.; Masson, P.; Xiao, G.; Schopfer, L.M.; Lockridge, O. Characterization of butyrylcholinesterase in bovine serum (2017), Chem. Biol. Interact., 266, 17-27 .
[Kim 2018] Kim, K.; Yao, J.; Jin, Z.; Zheng, F.; Zhan, C.G. Kinetic characterization of cholinesterases and a therapeutically valuable cocaine hydrolase for their catalytic activities against heroin and its metabolite 6-monoacetylmorphine (2018), Chem. Biol. Interact., 293, 107-114 .
[Yang 2017] Yang, S.H.; Sun, Q.; Xiong, H.; Liu, S.Y.; Moosavi, B.; Yang, W.C.; Yang, G.F. Discovery of a butyrylcholinesterase-specific probe via a structure-based design strategy (2017), Chem. Commun. (Camb.), 53, 3952-3955 .
[Mennillo 2017] Mennillo, E.; Casu, V.; Tardelli, F.; De Marchi, L.; Freitas, R.; Pretti, C. Suitability of cholinesterase of polychaete Diopatra neapolitana as biomarker of exposure to pesticides In vitro characterization (2017), Comp. Biochem. Physiol. C, 191, 152-159 .
[Begum 2018] Begum, S.; Nizami, S.S.; Mahmood, U.; Masood, S.; Iftikhar, S.; Saied, S. In-vitro evaluation and in-silico studies applied on newly synthesized amide derivatives of N-phthaloylglycine as butyrylcholinesterase (BChE) inhibitors (2018), Comput. Biol. Chem., 74, 212-217 .
[Altaf 2018] Altaf, A.A.; Hamayun, M.; Lal, B.; Tahir, M.N.; Holder, A.A.; Badshah, A.; Crans, D.C. Ferrocene-based anilides synthesis, structural characterization and inhibition of butyrylcholinesterase (2018), Dalton Trans., 47, 11769-11781 .
[Larik 2018] Larik, F.A.; Shah, M.S.; Saeed, A.; Shah, H.S.; Channar, P.A.; Bolte, M.; Iqbal, J. New cholinesterase inhibitors for Alzheimers disease structure activity relationship, kinetics and molecular docking studies of 1-butanoyl-3-arylthiourea derivatives (2018), Int. J. Biol. Macromol., 116, 144-150 .
[Macdonald 2017] Macdonald, I.R.; Maxwell, S.P.; Reid, G.A.; Cash, M.K.; DeBay, D.R.; Darvesh, S. Quantification of butyrylcholinesterase activity as a sensitive and specific biomarker of Alzheimers disease (2017), J. Alzheimers Dis., 58, 491-505 .
[Lockridge 2018] Lockridge, O.; David, E.; Schopfer, L.M.; Masson, P.; Brazzolotto, X.; Nachon, F. Purification of recombinant human butyrylcholinesterase on Hupresin? (2018), J. Chromatogr. B, 1102-1103, 109-115 .
[Lee 2018] Lee, J.Y. Comparison of efficiency of purification (from human plasma) of a nerve agent adduct of butyrylcholinesterase between the affinity gel method and immunomagnetic separation (2018), J. Chromatogr. Sci., 56, 248-253 .
[Ferre 2018] Ferre, D.M.; Lentini, V.R.; Romano, R.R.; Luduena, H.R.; Jotallan, P.J.; Gorla, N.B.M. Reference values for acetyl and butyrylcholinesterases in cattle under actual management conditions, hepatic and renal function by application of chlorpyrifos (2018), J. Environ. Sci. Health B, 53, 191-198 .
[Terali 2018] Terali, K.; Dalmizrak, O.; Hoti, Q.; Ozer, N. Evaluation of the inhibitory effect of abamectin on mammalian butyrylcholinesterase enzyme kinetic and molecular docking studies (2018), J. Environ. Sci. Health B, 8, 1-6 .
[Rozengart 2017] Rozengart, E.; Yagodina, O.; Basova, N.; Saakov, V. Substrate-inhibitor specificity of cholinesterase and monoamine oxydase from optic ganglia of the pacific squid Todarodes pacificus and commander squid Berryteuthis magister (2017), J. Evol. Biochem. Physiol., 53, 111-122 .
[Zorbaz 2018] Zorbaz, T.; Malinak, D.; Marakovic, N.; Macek Hrvat, N.; Zandona, A.; Novotny, M.; Skarka, A.; Andrys, R.; Benkova, M.; Soukup, O.; Katalinic, M.; Kuca, K.; Kovarik, Z.; Musilek, K. Pyridinium oximes with ortho-positioned chlorine moiety exhibit improved physicochemical properties and efficient reactivation of human acetylcholinesterase inhibited by several nerve agents (2018), J. Med. Chem., 61, 10753-10766 .
[Kosak 2018] Kosak, U.; Brus, B.; Knez, D.; Zakelj, S.; Trontelj, J.; Pislar, A.; Sink, R.; Jukic, M.; Zivin, M.; Podkowa, A.; Nachon, F.; Brazzolotto, X.; Stojan, J.; Kos, J.; Coquelle, N.; Salat, K.; Colletier, J.P.; Gobec, S. The magic of crystal structure-based inhibitor optimization development of a butyrylcholinesterase inhibitor with picomolar affinity and in vivo activity (2018), J. Med. Chem., 61, 119-139 .
[Xiao 2017] Xiao, Q.; Zhou, H.; Wei, H.; Du, H.; Tan, W.; Zhan, Y.; Pistolozzi, M. A new method to characterize the kinetics of cholinesterases inhibited by carbamates (2017), J. Pharm. Biomed. Anal., 144, 175-182 .
[Ali 2017] Ali, M.Y.; Seong, S.H.; Reddy, M.R.; Seo, S.Y.; Choi, J.S.; Jung, H.A. Kinetics and molecular docking studies of 6-formyl umbelliferone isolated from Angelica decursiva as an inhibitor of cholinesterase and BACE1 (2017), Molecules, 22, 1604-1616 .
[Elsebai 2018] Elsebai, M.; Ghabbour, H.; Marzouk, A.; Salmas, R.; Orhan, I.; Senol, F. Amberboin and lipidiol X-ray crystalographic data, absolute configuration and inhibition of cholinesterase (2018), Phytochem. Lett., 27, 44-48 .